A drug

Properties:
  Formula: C83H92ClN9O31
  Exact mass: 1745.5588
  Mol weight: 1747.11

Efficacy:
  Antibacterial, Cell wall biosynthesis inhibitor

Class:
  Antibacterial
  DG01580  Glycopeptide antibiotic

Name of this drug: Avoparcin (USAN/INN)
KEGG drug D03016

Classification:
  Drug groups > Antibacterial > DG01580  Glycopeptide antibiotic
  Antimicrobials > Antibacterials > Cell wall biosynthesis inhibitor, other > Glycopeptide

Comment:
  Glycopeptide

Cross-references:
  CAS: 37332-99-3
  PubChem: 17397172
  LigandBox: D03016
  NIKKAJI: J138.964E
